MNXR156116: Delta-3(Z)-Delta-2(E)-enoyl-CoA isomerase (10:2(3E,7Z))

Reaction: (2E,7Z)-decadienoyl-CoA (MNXM1092794) = (3E,7Z)-decadienoyl-CoA (MNXM1092797)
Not balanced or not checked.
Compounds:
- (2E,7Z)-decadienoyl-CoA (MNXM1092794; biggM:dc27coa)
- (3E,7Z)-decadienoyl-CoA (MNXM1092797; biggM:dc37coa)

The same reaction in each source database:
- BiGG ECOAI102_3E7Z_m (Delta-3(Z)-Delta-2(E)-enoyl-CoA isomerase (10:2(3E,7Z))): (2E,7Z)-decadienoyl-CoA = (3E,7Z)-decadienoyl-CoA
- BiGG ECOAI102_3E7Z_x (Delta-3(Z)-Delta-2(E)-enoyl-CoA isomerase (10:2(3E,7Z))): (2E,7Z)-decadienoyl-CoA = (3E,7Z)-decadienoyl-CoA
